Text mining of the figure suggests these Homo sapiens genes: MAP2K7, MAP2K1, MAP2K2, EIF2AK3, MAP6, EPHB2, MAPK1, MAPK3, LIF

Caption: Glucose is the precursor of glycolysis, the pentose phosphate pathway, and the hexosamine pathway. Upon glucose starvation, lung cancer cells display reduced hexosamine pathway flux, leading to impaired protein N-glycosylation, and subsequent activation of the unfolded protein response (UPR). These specific effects of glucose withdrawal are rescued with exogenous mannose. Through activation of the PERK arm of the UPR and concurrent activation of the MEK-ERK pathway, likely by cancer-cell intrinsic oncogenic signaling pathways, synthesis and secretion of the LIF cytokine is elevated. Cancer cell-derived LIF then acts as a paracrine factor to mediate local angiogenesis, immune suppression, and lung colonization and tumorigenesis. The figure was created using BioRender (www.biorender.com)
Paper: LIFe of the sugar-free party in cancer metabolism. Khaled Tighanimine, et al. Trends Endocrinol Metab. 2026 Jun;37(6). PMC13185447, F1
Pathway figure: Glucose deprivation in lung cancer cells drives pro-tumorigenic effects through N-glycosylation impairment and LIF secretion
